A KEGG module

Reaction steps
1) L-Ornithine => D-Ornithine. L-Ornithine <=> D-Ornithine (R00672, EC 5.1.1.10, 5.1.1.12, 5.1.1.9); catalysed by ornithine racemase (orr, K21898).
2) D-Ornithine + Citrate => N5-Citryl-D-ornithine. D-Ornithine + Citrate + ATP <=> N5-Citryl-D-ornithine + AMP + Diphosphate (R12353, EC 6.3.2.58); catalysed by D-ornithine---citrate ligase (sfnaD, K23446).
3) N5-Citryl-D-ornithine + Citrate => Staphyloferrin A. N5-Citryl-D-ornithine + Citrate + ATP <=> Staphyloferrin A + AMP + Diphosphate (R12354, EC 6.3.2.57); catalysed by staphyloferrin A synthase (sfnaB, K23447).

Required orthologs, block by block
1) ornithine racemase (orr, K21898)
2) D-ornithine---citrate ligase (sfnaD, K23446)
3) staphyloferrin A synthase (sfnaB, K23447)

Logical definition
K21898 K23446 K23447

Organisms with the complete set
* 112 genomes: Bacteria 112
* Including Sulfitobacter donghicola, Bacillus arachidis, Halobacillus litoralis, Staphylococcus aureus subsp. aureus N315 (MRSA/VSSA), Staphylococcus aureus subsp. aureus Mu50 (MRSA/VISA), Staphylococcus aureus subsp. aureus Mu3 (MRSA/hetero-VISA)

This module is Staphyloferrin A biosynthesis, L-ornithine => staphyloferrin A.
KEGG module M00876
Class: Pathway modules > Biosynthesis of other secondary metabolites > Biosynthesis of other bacterial compounds

Pathways
* Biosynthesis of various siderophores (map00975)
* Metabolic pathways (map01100)
* Biosynthesis of secondary metabolites (map01110)

References
* Cotton JL et al. Identification and characterization of the Staphylococcus aureus gene cluster coding for staphyloferrin A. Biochemistry 48:1025-35 (2009) doi:10.1021/bi801844c
